L-histidine biosynthesis in Leptospira biflexa serovar Patoc (strain Patoc 1 / Ames)

Class: Amino-acid biosynthesis

Sub-pathway: L-histidine from 5-phospho-alpha-D-ribose 1-diphosphate
Step 1 of 9: ATP phosphoribosyltransferase, gene hisG (LBF_2513), UniProt B0SDL3, EC 2.4.2.17
  1-(5-phospho-beta-D-ribosyl)-ATP + diphosphate = 5-phospho-alpha-D-ribose 1-diphosphate + ATP [RHEA:18473]
  Location: Cytoplasm
  Function: Catalyzes the condensation of ATP and 5-phosphoribose 1-diphosphate to form N'-(5'-phosphoribosyl)-ATP (PR-ATP). Has a crucial role in the pathway because the rate of histidine biosynthesis seems to be controlled primarily by regulation of HisG enzymatic activity.
  Evidence for the pathway: by sequence model
Step 2 of 9: Phosphoribosyl-ATP pyrophosphatase, gene hisE (LBF_0906), UniProt B0SDY7, EC 3.6.1.31
  1-(5-phospho-beta-D-ribosyl)-ATP + H2O = 1-(5-phospho-beta-D-ribosyl)-5'-AMP + diphosphate + H(+) [RHEA:22828]
  Location: Cytoplasm
  Evidence for the pathway: by sequence model
Step 4 of 9: 1-(5-phosphoribosyl)-5-[(5-phosphoribosylamino)methylideneamino] imidazole-4-carboxamide isomerase, gene hisA (LBF_0843), UniProt B0SDS6, EC 5.3.1.16
  1-(5-phospho-beta-D-ribosyl)-5-[(5-phospho-beta-D-ribosylamino)methylideneamino]imidazole-4-carboxamide = 5-[(5-phospho-1-deoxy-D-ribulos-1-ylimino)methylamino]-1-(5-phospho-beta-D-ribosyl)imidazole-4-carboxamide [RHEA:15469]
  Location: Cytoplasm
  Evidence for the pathway: by sequence model
Step 5 of 9: Imidazole glycerol phosphate synthase subunit HisF, gene hisF (LBF_1676), UniProt B0S8V2, EC 4.3.2.10
  5-[(5-phospho-1-deoxy-D-ribulos-1-ylimino)methylamino]-1-(5-phospho-beta-D-ribosyl)imidazole-4-carboxamide + L-glutamine = D-erythro-1-(imidazol-4-yl)glycerol 3-phosphate + 5-amino-1-(5-phospho-beta-D-ribosyl)imidazole-4-carboxamide + L-glutamate + H(+) [RHEA:24793]
  Location: Cytoplasm
  Function: IGPS catalyzes the conversion of PRFAR and glutamine to IGP, AICAR and glutamate. The HisF subunit catalyzes the cyclization activity that produces IGP and AICAR from PRFAR using the ammonia provided by the HisH subunit.
  Evidence for the pathway: by sequence model
Step 6 of 9: Imidazoleglycerol-phosphate dehydratase, gene hisB (LBF_0841), UniProt B0SDS4, EC 4.2.1.19
  D-erythro-1-(imidazol-4-yl)glycerol 3-phosphate = 3-(imidazol-4-yl)-2-oxopropyl phosphate + H2O [RHEA:11040]
  Location: Cytoplasm
  Evidence for the pathway: by sequence model
Step 9 of 9: Histidinol dehydrogenase, gene hisD (LBF_1772), UniProt B0S9F2, EC 1.1.1.23
  L-histidinol + 2 NAD(+) + H2O = L-histidine + 2 NADH + 3 H(+) [RHEA:20641]
  Cofactors: Zn(2+)
  Function: Catalyzes the sequential NAD-dependent oxidations of L-histidinol to L-histidinaldehyde and then to L-histidine.
  Evidence for the pathway: by sequence model
